Curated chemical-gene interactions, Comparative Toxicogenomics Database
Organism: Sus scrofa

The compound results in increased activity of protein:
- ACHE (PMID 3697337)

The compound results in increased expression of protein:
- LRP2 (PMID 15375181)

Effects on cell and tissue processes:
- [deoxynivalenol affects bile acid metabolic process] which affects the abundance of the compound, in Jejunum, Enterocytes, Cell Line (PMID 37257635)

Compound: Cholic Acid (MeSH D019826)
